# ZNF687
Organism: Homo sapiens
Identifier: Q8N1G0
Protein name: Zinc finger protein 687

Regulation collected from pathway and interaction resources:
FOXP3 (Forkhead box protein P3) regulates transcription of ZNF687 [HTRIdb; PMID 20554955]
Binding partners, no direction known: TSPYL2 [HINT, HuRI, IntAct; PMID 26496610, 32296183]

Intercellular roles and location: intracellular